Curated chemical-gene interactions, Comparative Toxicogenomics Database
Organism: organism not stated

Interactions in context:
- the compound binds to and results in increased activity of AR protein (PMID 20573408, 22846149)

Compound: Trenbolone Acetate (MeSH D014204)
